# FAD
Type: small molecule
Organism: Homo sapiens
Identifier: CHEBI:16238

Curated causal relations that act on it:
ETF (complex: AMP, FAD(3-), ETFA, ETFB) down-regulates the quantity of FAD (small molecule) by chemical modification.
  Evidence (PMID 33450351; Homo sapiens): ETF is a two-electron and two-proton transporter as its FAD undergoes successive reduction via two-consecutive one-electron transfer steps, with the formation of an intermediate one-electron red flavin semiquinone species (FAD•−), which is then fully reduced to FADH2 with the uptake of one additional electron and two protons (Fig. 4a).